Relations of Homo sapiens SLC34A2 in Comparative Toxicogenomics Database, through Pathway Commons

SLC34A2 is affected by all-trans-retinoic acid [PMID 31600526]; aristolochic acid A [PMID 33212167]; benzo[a]pyrene [PMID 27901495]; bisphenol A [PMID 28505145, 29275510, 31601247, 32156529, 34585602]; calcitriol [PMID 26485663]; ethylparaben [PMID 37690743]; fonofos [PMID 22847954]; formaldehyde [PMID 27905399]; fulvestrant [PMID 31601247]; methotrexate [PMID 24449571]; nickel atom [PMID 24768652, 25583101]; parathion [PMID 22847954]; prothioconazole [PMID 35048155]; terbufos [PMID 22847954]; triclosan [PMID 30510588]; valproic acid [PMID 26272509, 29154799]; zoledronic acid [PMID 24714768].